Organism: Escherichia coli str. K-12 substr. MG1655
Source: Abasy Atlas
Method: natural decomposition of the regulatory network into locally independent modules

Genes:
- gutM: GutM DNA-binding transcriptional activator
- gutQ: D-arabinose 5-phosphate isomerase
- srlA: sorbitol PTS permease - SrlA subunit
- srlB: sorbitol PTS permease - SrlB subunit
- srlD: SrlD
- srlE: sorbitol PTS permease - SrlE subunit
- srlR: GutR DNA-binding transcriptional repressor

Regulatory module: Module M45: phosphoenolpyruvate-dependent sugar phosphotransferase system
Enriched processes: phosphoenolpyruvate-dependent sugar phosphotransferase system (GO:0009401, q = 2.0e-06)
